Pathway figure: Canonical TGFB1 signaling pathway
Paper: Targeting TGFβ Signaling to Address Fibrosis Using Antisense Oligonucleotides. James T. March, et al. Biomedicines. 2018 Sep;6(3):74. PMC6164894, F2
Text mining of the figure suggests these Homo sapiens genes: TGFB1, SMAD2, SMAD3, SMAD4

Caption: Outline of the canonical TGFβ1 signaling pathway. Upon activation, TGFβ1 binds to its cognate receptor, which consists of two type I (ALK5) and two type II (TGFβRII) subunits. Initial ligand binding is to TGFβRII induces the recruitment of ALK5. TGFβRII subunits phosphorylate ALK5 subunits initiating their activation. ALK5 subunits then phosphorylate the receptor-activated Smad proteins Smads 2 and 3. Phosphorylated Smad2/3 complex with Smad4 and then translocate to the nucleus to facilitate induction of expression of target genes, including profibrotic genes such as those for collagens, CTGF, periostin and αSMA. Canonical myostatin signaling proceeds in an analogous manner, but with different cognate receptors.
